Relations of Homo sapiens RETREG1 in PhosphoSitePlus, through Pathway Commons

RETREG1 has its phosphorylation controlled by CAMK2A [PMID 23749302, 24719451, 27251275, 31930741, 37043189]; CAMK2B [PMID 23749302, 24719451, 27251275, 31930741, 37043189].